AB-FUBINACA
Rattus norvegicus, Comparative Toxicogenomics Database, MeSH C000615602

AB-FUBINACA results in decreased expression of mRNA:
- Ccl7, Cfd, Hao2 (PMID 26517302)

AB-FUBINACA affects the expression of mRNA:
- Abcb4, Lss (PMID 26517302)

AB-FUBINACA results in decreased expression of protein:
- Il1a (PMID 28093016)

AB-FUBINACA results in increased expression of mRNA:
- Map3k6 (PMID 26517302)

Effects on cell and tissue processes:
- AB-FUBINACA results in decreased locomotion involved in locomotory behavior (PMID 28093016)
- AB-FUBINACA results in decreased memory (PMID 28093016)
